MNXR115627: beta-hydroxydecanoyl thioester dehydrase

Reaction: O-(S-(3Z)-decenoylpantetheine-4'-phosphoryl)-L-serine residue (MNXM11071) = O-(S-2E-decenoylpantetheine-4'-phosphoryl)-L-serine residue (MNXM6456)
Mass and charge balanced.
EC numbers: 5.3.3.14 (trans-2-decenoyl-[acyl-carrier-protein] isomerase)

The same reaction in each source database:
- MetaCyc 5.3.3.14-RXN: a (2E)-dec-2-enoyl-[acp] <=> a (3Z)-dec-3-enoyl-[acp]
- ModelSEED rxn18982 (beta-hydroxydecanoyl thioester dehydrase; 5.3.3.14-RXN.c; FabM; decenoyl-[acyl-carrier protein] delta2-trans-delta3-cis-isomerase; decenoyl-[acyl-carrier-protein] delta2-trans-delta3-cis-isomerase; trans-2,cis-3-decenoyl-ACP isomerase; trans-2-cis-3-decenoyl-ACP isomerase; trans-2-decenoyl-ACP isomerase; trans-2-decenoyl-[acyl-carrier protein] isomerase): Trans-D2-decenoyl-ACPs = Cis-delta-3-decenoyl-ACPs
